MNXR179685: R_Bc38

Reaction: UTP (MNXM1101474) = diphosphate (MNXM11) + UTP_biomass (MNXM722421)
Not balanced or not checked.
Compounds:
- UTP (MNXM1101474; chebi:46398), C9H11N2O15P3, charge -4, SMILES O=C1C=CN([C@@H]2O[C@H](COP(=O)([O-])OP(=O)([O-])OP(=O)([O-])[O-])[C@@H](O)[C@H]2O)C(=O)N1
- diphosphate (MNXM11; chebi:33019), HO7P2, charge -3, SMILES [H]OP(=O)([O-])OP(=O)([O-])[O-]
- UTP_biomass (MNXM722421; seedM:cpd29826)

The same reaction in each source database:
- ModelSEED rxn31145 (R_Bc38): UTP = PPi + UTP_biomass
